SynGO synapse annotation of Ptprd
Organism: Mus musculus
Type: Gene Ontology causal activity model
Rationale: LTP induction was enhanced in PTPRD KO mice.. Experimental description: Materials and methods Generation of Ptprd-/- mice Chimeric mice were generated using the targeted ES clones by the aggregation method. Male chimeras were mated with C57BL/6J females, and homozygous mutant mice were obtained by intercrossing the heterozygous.
Gene products: Ptprd

Annotated activities:
1. activity of Ptprd [PMID 10856223]
   part of: modulation of chemical synaptic transmission (occurs in Schaffer collateral - CA1 synapse) [PMID 10856223]

2. activity of Ptprd [PMID 10856223]
   part of: modulation of chemical synaptic transmission (occurs in hippocampal mossy fiber to CA3 synapse) [PMID 10856223]